Organism: Gymnopus fusipes (Spindle toughshank) (Collybia fusipes)

Member: Methyltransferase/ribosomally synthesized cyclic peptide gymnopeptides precursor gymMA1, UniProt P9WEN1, EC 2.1.1.-
  Function: Fusion protein of the methyltransferase gymM1 and the gymnopeptides precursor; part of the gene cluster that mediates the biosynthesis of gymnopeptides, highly methylated cyclic octadecapeptides with striking antiproliferative activity on several human cancer cell lines (PubMed:31117659). Gymnopeptides derive from the C-terminus of the gymMA1 protein, and it is the gymMA1 protein that methylates its own C-terminus using S-adenosyl methionine (SAM) (PubMed:31117659). The C-terminus is subsequently cleaved off and macrocyclized by a prolyloligopeptidase to give the final product (Probable).
  Evidence for the pathway: curator inference (PMID:31117659)

Pathway: Mycotoxin biosynthesis in Gymnopus fusipes (Spindle toughshank) (Collybia fusipes).
